diadinoxanthin and diatoxanthin interconversion

Organisms with evidence: Stephanocyclus meneghinianus
Source: MetaCyc
The source copy stores no step order; order and directions below are inferred from shared metabolites.

Steps:
1. diatoxanthin + oxygen + NADPH + H+ => diadinoxanthin + NADP+ + H2O (EC 1.14.13.-; RXN-19202)
   no enzyme is linked to this step in the database
   follows step 2
2. diadinoxanthin + L-ascorbate => diatoxanthin + L-dehydro-ascorbate + H2O (EC 1.23.5.-; RXN-19200)
   enzyme: diadinoxanthin de-epoxidase, gene not recorded
   enzyme: diadinoxanthin de-epoxidase [Stephanocyclus meneghinianus], encoded by DDE

Genes (1): DDE

Identifier: PWY-7949
Synonyms: diadinoxanthin cycle
Pathway class: C40 Carotenoid Biosynthesis; Metabolite Interconversion
Expected taxonomic range: Bacillariophyta; Dinophyceae; Xanthophyceae; Chrysophyceae
